Elongation Factor TU-TS, tufB variant
Organism: Escherichia coli K-12
Complex Portal accession: CPX-2853
Assembly: Heterotetramer

Elongation factor guanine nucleotide exchange complex. tsf/EF-Ts serves as the guanine nucleotide exchange factor for tufB/EF-Tu, catalyzing the release of guanosine diphosphate from EF-Tu. This enables EF-Tu to bind to a new GTP molecule, release EF-Ts and promote the GTP-dependent binding of aminoacyl-tRNA to the A-site of ribosomes during protein biosynthesis.

Properties: Asymmetric heterotetramer composed of two EF-Ts:EF-Tu dimer complexes linked by a tight EF-Ts dimer formed by an antiparallel helical hairpin protruding from one EF-Ts subunit which interacts with its counterpart in the other EF-Ts subunit The interaction of EF-Ts with EF-Tu results principally in the disruption of the Mg2+ ion binding site, thereby reducing the affinity of EF-Tu for guanine nucleotides.

Gene Ontology: guanyl-nucleotide exchange factor complex (GO:0032045); guanyl-nucleotide exchange factor activity (GO:0005085); translational elongation (GO:0006414); GDP binding (GO:0019003); GTP binding (GO:0005525)

Components:
tsf (Elongation factor Ts, UniProt P0A6P1), 2 copies
tufB (Elongation factor Tu 2, UniProt P0CE48), 2 copies

PDB structures: 1efu
Evidence: physical interaction evidence used in manual assertion (ECO:0000353); intact:EBI-16210888
References: PMID 8596629, PMID 11772013